MNXR159501: reaction in the MetaNetX namespace

Reaction: Phosphatidylglycerol dioctadecanoyl + L-lysine = Stearoyllysylphophatidylglycerol + H2O
Not balanced or not checked.

The same reaction in each source database:
- BiGG LYST3: H2O H2O + Stearoyllysylphophatidylglycerol = L-Lysine + Phosphatidylglycerol dioctadecanoyl
